# TMEM266
Organism: Homo sapiens
Identifier: Q2M3C6
Protein name: Transmembrane protein 266

Regulation collected from pathway and interaction resources:
- AR (Androgen receptor) regulates transcription of TMEM266 [HTRIdb; PMID 20610535]
- Binding partners, no direction known: KDM1A [HINT, HuRI, IntAct; PMID 33961781, 32296183]

Intercellular roles and location: intracellular, plasma membrane, transmembrane